Pathway figure: Filovirus replication cycle
Paper: Assembly and transport of filovirus nucleocapsids. Olga Dolnik, et al. PLoS Pathog. 2022 Jul;18(7):e1010616. PMC9333320, F1

Caption: Viral entry into target cells is initiated after attachment to the plasma membrane and is accomplished by macropinocytosis (1). During maturation of macropinocytic vesicles into LE/Lys, the viral envelope fuses with the LE/Lys membrane, and the NC is released into the cytosol (2), where it serves as a template for the primary transcription of capped viral mRNAs (3). Translation of viral proteins (4) occurs at free ribosomes, with the exception of GP, which is translated at the rough endoplasmatic reticulum (ER/RER). GP is transported through the classical secretory pathway via the Golgi apparatus to the plasma membrane. The matrix protein VP40 associates with membrane vesicles and is transported to the plasma membrane to form the viral envelope together with GP and cellular lipids (10). Expression of NC proteins (NP, VP35, VP30, VP24, and L) leads to the formation of IBs (5) where secondary transcription (6), genome replication (7), and NC assembly are organized (8). NCs are transported directionally from IBs to budding sites through actin polymerization-driven transport mediated by actin tail formation at one end (9). Envelopment of NCs by membranes containing VP40 and GP occurs at the plasma membrane where budding of filoviruses take place (11). Figure was created with BioRender.com. IB, inclusion body; LE/Lys, late endosomes/lysosomes; RER, rough endoplasmatic reticulum; RNP, ribonucleoprotein complex.
